Human umbilical cord mesenchymal stem cell promotes angiogenesis via integrin B1/ERK1/2/HIF-1A/VEGF-A signaling pathway for off-the-shelf breast tissue engineering
Human umbilical cord mesenchymal stem cell promotes angiogenesis via integrin β1/ERK1/2/HIF-1α/VEGF-A signaling pathway for off-the-shelf breast tissue engineering. Mian Wu, et al. Stem Cell Res Ther. 2022;13:99. PMC8900416, F6

Mechanisms of hUCMSCs injection in breast tissue engineering. HUCMSCs could promote vascularization in vitro via paracrine, which could activate the vital signal pathway of integrin β1/ERK1/2/HIF-1α/VEGF-A in endothelial cells. Moreover, hUCMSCs exerted an immunomodulatory effect by inhibiting M1 macrophages and differentiate into adipocytes and vascular endothelial cells in vivo

Automatic matches of the figure's words to Mus musculus gene names (unchecked): Ps, Vegfa, Hif1a
